Reaction: D-altropyranose [side 1] = D-altropyranose [side 2]
Mass and charge balanced. Transport between compartments.
Compounds:
- D-altropyranose (MNXM48393; chebi:149545), C6H12O6, charge 0, SMILES OC[C@H]1OC(O)[C@@H](O)[C@H](O)[C@@H]1O

The same reaction in each source database:
- ModelSEED: D-Altrose [outside] = D-Altrose [inside]

Names: TRANS-RXNAVI-26433.ce.brachyexp.ALTROSE_ALTROSE

Source identifiers: ModelSEED rxn29373
MetaNetX MNXR178709
